# mitochondrion
Organism: Homo sapiens
Source: Wang, location

Members (6):
BBC3, BCL2L13, BCL2L2, HTRA2, MFN2, NDUFS1